MNXR112908: oxalate:ferredoxin oxidoreductase

Reaction: 2 CO2 (MNXM13) + 2 a reduced ferredoxin [iron-sulfur] cluster (MNXM169) = 2 an oxidized ferredoxin [iron-sulfur] cluster (MNXM178) + oxalate (MNXM291)
Mass and charge balanced.
EC numbers: 1.2.7.10 (oxalate oxidoreductase)

The same reaction in each source database:
- KEGG R09486 (oxalate:ferredoxin oxidoreductase): Oxalate + 2 Oxidized ferredoxin <=> 2 CO2 + 2 Reduced ferredoxin + 2 H+
- MetaCyc RXN-12077: oxalate + 2 an oxidized ferredoxin [iron-sulfur] cluster => 2 CO2 + 2 a reduced ferredoxin [iron-sulfur] cluster
- ModelSEED rxn16328 (oxalate:ferredoxin oxidoreductase; R09486): Oxalate + 2 Oxidizedferredoxin = 2 CO2 + 2 Reducedferredoxin
